MNXR179780: R_L_Galactono_1_4_lactone_ferricytochrome_c_oxidoreductase

Reaction: L-galactono-1,4-lactone (MNXM1105119) + Cytochrome c3 (MNXM731953) = L-ascorbate (MNXM727871) + Cytochrome c2 (MNXM731962)
Not balanced or not checked.

The same reaction in each source database:
- ModelSEED rxn31398 (R_L_Galactono_1_4_lactone_ferricytochrome_c_oxidoreductase; R_R00640_c): Cytochrome c3+ + L-Galactono-1,4-lactone = L-Ascorbate + 3 H+ + Cytochrome c2+
